Curated chemical-gene interactions, Comparative Toxicogenomics Database
Organism: Danio rerio

The compound affects the activity of protein:
- ache (PMID 36868382)

Interactions in context:
- the compound inhibits the reaction [[6-fluorotestosterone co-treated with Norgestrel] binds to and results in increased activity of AR protein] (PMID 33049310)
- the compound binds to and results in decreased activity of ESR1 protein (PMID 33049310)
- the compound binds to and results in decreased activity of ESR2A protein (PMID 33049310)
- the compound binds to and results in increased activity of ESR2B protein (PMID 33049310)
- the compound binds to and results in increased activity of PPARG protein (PMID 33049310)

Effects on cell and tissue processes:
- the compound results in decreased social behavior (PMID 36868382)

Compound: d,d-T80-prallethrin (MeSH C055818)
